Organism: Escherichia coli K-12 MG1655
Source: ECMDB

Proteins:
2',3'-cyclic-nucleotide 2'-phosphodiesterase/3'-nucleotidase (cpdB, b4213, P08331); 5'-nucleotidase yfbR (yfbR, b2291, P76491); 5'-nucleotidase yjjG (yjjG, b4374, P0A8Y1); Anaerobic ribonucleoside-triphosphate reductase (nrdD, b4238, P28903); Aspartate carbamoyltransferase catalytic chain (pyrB, b4245, P0A786); Aspartate carbamoyltransferase regulatory chain (pyrI, b4244, P0A7F3); CTP synthase (pyrG, b2780, P0A7E5); Carbamoyl-phosphate synthase large chain (carB, b0033, P00968); Carbamoyl-phosphate synthase small chain (carA, b0032, P0A6F1); Cytidine deaminase (cdd, b2143, P0ABF6); Cytidylate kinase (cmk, b0910, P0A6I0); Cytosine deaminase (codA, b0337, P25524); D-phenylhydantoinase (hyuA, b2873, Q46806); DNA polymerase I (polA, b3863, P00582); DNA polymerase II (polB, b0060, P21189); DNA polymerase III subunit alpha (dnaE, b0184, P10443); DNA polymerase III subunit beta (dnaN, b3701, P0A988); DNA polymerase III subunit chi (holC, b4259, P28905); DNA polymerase III subunit delta (holA, b0640, P28630); DNA polymerase III subunit delta' (holB, b1099, P28631); DNA polymerase III subunit epsilon (dnaQ, b0215, P03007); DNA polymerase III subunit psi (holD, b4372, P28632); DNA polymerase III subunit tau (dnaX, b0470, P06710); DNA polymerase III subunit theta (holE, b1842, P0ABS8); DNA polymerase IV (dinB, b0231, Q47155); DNA-directed RNA polymerase subunit alpha (rpoA, b3295, P0A7Z4); DNA-directed RNA polymerase subunit beta (rpoB, b3987, P0A8V2); DNA-directed RNA polymerase subunit beta' (rpoC, b3988, P0A8T7); DNA-directed RNA polymerase subunit omega (rpoZ, b3649, P0A800); Deoxycytidine triphosphate deaminase (dcd, b2065, P28248); Deoxyuridine 5'-triphosphate nucleotidohydrolase (dut, b3640, P06968); Dihydroorotase (pyrC, b1062, P05020); Dihydroorotate dehydrogenase (pyrD, b0945, P0A7E1); Multifunctional protein surE (surE, b2744, P0A840); NADP-dependent L-serine/L-allo-threonine dehydrogenase ydfG (ydfG, b1539, P39831); Nucleoside diphosphate kinase (ndk, b2518, P0A763); Nucleoside triphosphatase nudI (nudI, b2251, P52006); Orotate phosphoribosyltransferase (pyrE, b3642, P0A7E3); Orotidine 5'-phosphate decarboxylase (pyrF, b1281, P08244); Polyribonucleotide nucleotidyltransferase (pnp, b3164, P05055); Protein mazG (mazG, b2781, P0AEY3); Protein rutD (rutD, b1009, P75895); Protein ushA (ushA, b0480, P07024); Pseudouridine kinase (psuK, b2166, P30235); Pseudouridine-5'-phosphate glycosidase (psuG, b2165, P33025); Purine nucleoside phosphorylase deoD-type (deoD, b4384, P0ABP8); Putative NADH dehydrogenase/NAD(P)H nitroreductase rutE (rutE, b1008, P75894); Putative flavin reductase rutF (rutF, b1007, P75893); Putative isochorismatase family protein rutB (rutB, b1011, P75897); Putative monooxygenase rutA (rutA, b1012, P75898); Pyrimidine-specific ribonucleoside hydrolase rihB (rihB, b2162, P33022); Ribonucleoside-diphosphate reductase 1 subunit alpha (nrdA, b2234, P00452); Ribonucleoside-diphosphate reductase 1 subunit beta (nrdB, b2235, P69924); Ribonucleoside-diphosphate reductase 2 subunit alpha (nrdE, b2675, P39452); Ribonucleoside-diphosphate reductase 2 subunit beta (nrdF, b2676, P37146); Thioredoxin reductase (trxB, b0888, P0A9P4); Thymidine kinase (tdk, b1238, P23331); Thymidine phosphorylase (deoA, b4382, P07650); Thymidylate kinase (tmk, b1098, P0A720); Thymidylate synthase (thyA, b2827, P0A884); UPF0076 protein rutC (rutC, b1010, P0AFQ5); Uncharacterized oxidoreductase yeiT (yeiT, b2146, P76440); Uncharacterized protein yeiA (yeiA, b2147, P25889); Uracil phosphoribosyltransferase (upp, b2498, P0A8F0); Uridine kinase (udk, b2066, P0A8F4); Uridine phosphorylase (udp, b3831, P12758); Uridylate kinase (pyrH, b0171, P0A7E9)

Metabolites:
(Z)-2-Methyl-peroxyaminoacrylate; (Z)-2-Methyl-ureidoacrylate peracid; 2',3'-Cyclic UMP; 2',3'-Cyclic nucleotide; 3'-CMP; 3'-UMP; 4,5-Dihydroorotic acid; 5,10-Methylene-THF; 5-Methylcytosine; 5-Thymidylic acid; ADP; Adenosine monophosphate; Adenosine triphosphate; Aminoacetone; Ammonia; Ammonium; CDP; Carbamic acid; Carbamoylphosphate; Carbon dioxide; Carboxyphosphate; Cytidine; Cytidine monophosphate; Cytidine triphosphate; Cytosine; Deoxycytidine; Deoxyribose 1-phosphate; Deoxyuridine; Deoxyuridine triphosphate; Dihydrofolic acid; Dihydrothymine; Dihydrouracil; FMNH; Fe3+; Flavin Mononucleotide; Guanosine triphosphate; Hydrogen carbonate; Hydrogen ion; Hydroquinone; Iron; L-2-Amino-3-oxobutanoic acid; L-Allothreonine; L-Aspartic acid; L-Glutamate; L-Glutamine; Magnesium; Malonic semialdehyde; N-carbamoyl-L-aspartate; NAD; NADH; NADP; NADPH; Orotic acid; Orotidylic acid; Oxygen; Peroxyaminoacrylate; Phosphate; Phosphoribosyl pyrophosphate; Potassium; Pseudouridine; Pseudouridine 5'-phosphate; Purine; Purine deoxyribonucleoside; Purine nucleoside; Pyrimidine; Pyrimidine nucleoside; Pyrophosphate; Quinone; Ribonucleoside; Ribose; Ribose-1-phosphate; Thioredoxin; Thymidine; Thymidine 5'-triphosphate; Thymine; UDP-Glucose; Ubiquinol-1; Ubiquinone-1; Uracil; Urea; Ureidoacrylate peracid; Ureidoisobutyric acid; Ureidopropionic acid; Ureidosuccinic acid; Uridine; Uridine 5'-diphosphate; Uridine 5'-monophosphate; Uridine triphosphate; Water; Zinc; alpha-D-Aldose 1-phosphate; beta-Alanine; dCDP; dCMP; dCTP; dGTP; dTDP; dUDP; dUMP

Reactions of these enzymes among the pathway's metabolites:
1. 3'-CMP + Water => Cytidine + Phosphate (PMID 21988831); enzyme: 2',3'-cyclic-nucleotide 2'-phosphodiesterase/3'-nucleotidase (cpdB)
2. Water + Cytidine => Ammonia + Uridine (R01878; PMID 22102590); enzyme: Cytidine deaminase (cdd)
3. Water + Uridine => Ribose + Uracil (PMID 21988831); enzyme: Pyrimidine-specific ribonucleoside hydrolase rihB (rihB)
4. Cytidine + Hydrogen Ion + Water => Uridine + Ammonium; enzyme: Cytidine deaminase (cdd)
5. Cytidine + Water => Cytosine + Ribose (R02137; PMID 21988831); enzyme: Pyrimidine-specific ribonucleoside hydrolase rihB (rihB)
6. Cytosine + Water <=> Uracil + Ammonia (R00974; PMID 22102590); enzyme: Cytosine deaminase (codA)
7. Cytosine + Hydrogen Ion + Water => Ammonium + Uracil; enzyme: Cytosine deaminase (codA)
8. 3'-UMP + Water => Phosphate + Uridine (PMID 21988831); enzyme: 2',3'-cyclic-nucleotide 2'-phosphodiesterase/3'-nucleotidase (cpdB)
9. L-Aspartic acid => N-carbamoyl-L-aspartate; enzyme: Aspartate carbamoyltransferase catalytic chain (pyrB), Aspartate carbamoyltransferase regulatory chain (pyrI)
10. N-carbamoyl-L-aspartate + Hydrogen ion => Water + 4,5-Dihydroorotic acid; enzyme: Dihydroorotase (pyrC)
11. 4,5-Dihydroorotic acid + Ubiquinone-1 => Ubiquinol-1 + Orotic acid; enzyme: Dihydroorotate dehydrogenase (pyrD)
12. Orotic acid + Phosphoribosyl pyrophosphate => Pyrophosphate + Orotidylic acid; enzyme: Orotate phosphoribosyltransferase (pyrE)
13. Orotidylic acid + Hydrogen Ion => Carbon dioxide + Uridine 5'-monophosphate; enzyme: Orotidine 5'-phosphate decarboxylase (pyrF)
14. Uridine 5'-monophosphate + Adenosine triphosphate => Adenosine diphosphate + Uridine 5'-diphosphate + ADP; enzyme: Uridylate kinase (pyrH)
15. Uridine 5'-monophosphate + Adenosine triphosphate => Adenosine diphosphate + Uridine 5'-diphosphate; enzyme: Uridylate kinase (pyrH)
16. Adenosine triphosphate + dCMP <=> ADP + dCDP (R01665; PMID 21988831); enzyme: Cytidylate kinase (cmk)
17. Adenosine triphosphate + dCDP <=> ADP + dCTP (R02326; PMID 21988831); enzyme: Nucleoside diphosphate kinase (ndk)
18. dCTP + Water + Hydrogen Ion => Ammonium + Deoxyuridine triphosphate; enzyme: Deoxycytidine triphosphate deaminase (dcd)
19. Deoxyuridine triphosphate + Water => Phosphate + Hydrogen Ion + dUMP; enzyme: Deoxyuridine 5'-triphosphate nucleotidohydrolase (dut), Nucleoside triphosphatase nudI (nudI), Protein mazG (mazG)
20. dUMP + Water => Deoxyuridine + Phosphate (PMID 21988831); enzyme: Protein ushA (ushA)
21. Deoxyuridine + Adenosine triphosphate => Adenosine diphosphate + Hydrogen Ion + dUMP; enzyme: Thymidine kinase (tdk)
22. Deoxyuridine + Phosphate => Uracil + Deoxyribose 1-phosphate; enzyme: Thymidine phosphorylase (deoA)
23. dCDP + Adenosine triphosphate => Adenosine diphosphate + dCTP + ADP; enzyme: Nucleoside diphosphate kinase (ndk)
24. dCDP + Adenosine triphosphate => Adenosine diphosphate + dCTP; enzyme: Nucleoside diphosphate kinase (ndk)
25. dUDP + Adenosine triphosphate => Adenosine diphosphate + Deoxyuridine triphosphate + ADP; enzyme: Nucleoside diphosphate kinase (ndk)
26. dUDP + Adenosine triphosphate => Adenosine diphosphate + Deoxyuridine triphosphate; enzyme: Nucleoside diphosphate kinase (ndk)
27. Adenosine triphosphate + dTDP => Adenosine diphosphate + Thymidine 5'-triphosphate + ADP; enzyme: Nucleoside diphosphate kinase (ndk)
28. Adenosine triphosphate + dTDP => Adenosine diphosphate + Thymidine 5'-triphosphate; enzyme: Nucleoside diphosphate kinase (ndk)
29. Uridine 5'-diphosphate + Adenosine triphosphate => Uridine triphosphate + Adenosine diphosphate + ADP; enzyme: Nucleoside diphosphate kinase (ndk)
30. Uridine 5'-diphosphate + Adenosine triphosphate => Uridine triphosphate + Adenosine diphosphate; enzyme: Nucleoside diphosphate kinase (ndk)
31. dCMP + Water => Deoxycytidine + Phosphate (PMID 21988831); enzyme: Protein ushA (ushA)
32. Deoxycytidine + Water + Hydrogen Ion => Ammonium + Deoxyuridine; enzyme: Cytidine deaminase (cdd)
33. Pseudouridine + Adenosine triphosphate => Pseudouridine 5'-phosphate + Adenosine diphosphate + Hydrogen ion + ADP; enzyme: Pseudouridine kinase (psuK)
34. Pseudouridine + Adenosine triphosphate => Pseudouridine 5'-phosphate + Adenosine diphosphate + Hydrogen Ion; enzyme: Pseudouridine kinase (psuK)
35. Dihydrothymine + NAD => Thymine + NADH (PMID 22102590); enzyme: Uncharacterized protein yeiA (yeiA)
36. Deoxyribose 1-phosphate + Thymine => Phosphate + Thymidine; enzyme: Thymidine phosphorylase (deoA)
37. Thymidine + Adenosine triphosphate => Adenosine diphosphate + Hydrogen Ion + 5-Thymidylic acid; enzyme: Thymidine kinase (tdk)
38. Dihydrofolic acid + 5-Thymidylic acid => 5,10-Methylene-THF + dUMP; enzyme: Thymidylate synthase (thyA)
39. Thymidine + Phosphate <=> Thymine + Deoxyribose 1-phosphate; enzyme: Thymidine phosphorylase (deoA)
40. Dihydrouracil + NAD => Uracil + NADH (PMID 22102590); enzyme: Uncharacterized protein yeiA (yeiA)

Pathway: Pyrimidine metabolism (PW000942, ec00240)